gamma-Aminobutyric Acid
Danio rerio, Comparative Toxicogenomics Database, MeSH D005680

Interactions in context:
- GAD1 protein results in increased chemical synthesis of gamma-Aminobutyric Acid (PMID 11875278, 9634146)
- GAD2 protein results in increased chemical synthesis of gamma-Aminobutyric Acid (PMID 9634146)

Effects on cell and tissue processes:
- gamma-Aminobutyric Acid results in increased chemosensory behavior (PMID 29499247)
- [[N-(1,3-dimethylbutyl)-N'-phenyl-1,4-phenylenediamine affects neurotransmitter metabolic process] which affects gamma-aminobutyric acid metabolic process] which affects the abundance of gamma-Aminobutyric Acid, in Brain (PMID 35588826)
- [[Cadmium co-treated with [Polypropylenes results in increased abundance of Microplastics]] affects metabolic process] which results in decreased abundance of gamma-Aminobutyric Acid, in Intestines (PMID 39288879)
- [[Cadmium co-treated with [Polyvinyl Chloride results in increased abundance of Microplastics]] affects metabolic process] which results in decreased abundance of gamma-Aminobutyric Acid, in Intestines (PMID 39288879)
- [[Polypropylenes results in increased abundance of Microplastics] which affects metabolic process] which results in decreased abundance of gamma-Aminobutyric Acid, in Intestines (PMID 39288879)
- [Aluminum Chloride results in increased neurotransmitter metabolic process] which results in decreased abundance of gamma-Aminobutyric Acid, in Brain (PMID 35843305)
- gamma-Aminobutyric Acid results in increased positive regulation of locomotion involved in locomotory behavior (PMID 29499247)
